Pathway: chorismate biosynthesis
Organism: Buchnera aphidicola subsp. Acyrthosiphon pisum (strain APS) (Acyrthosiphon pisum symbiotic bacterium)

Class: Metabolic intermediate biosynthesis

Sub-pathway: chorismate from D-erythrose 4-phosphate and phosphoenolpyruvate
Step 1 of 7: Phospho-2-dehydro-3-deoxyheptonate aldolase, Trp-sensitive, gene aroH (BU124), UniProt P57224, EC 2.5.1.54
  D-erythrose 4-phosphate + phosphoenolpyruvate + H2O = 7-phospho-2-dehydro-3-deoxy-D-arabino-heptonate + phosphate [RHEA:14717]
  Location: Cytoplasm
  Function: Stereospecific condensation of phosphoenolpyruvate (PEP) and D-erythrose-4-phosphate (E4P) giving rise to 3-deoxy-D-arabino-heptulosonate-7-phosphate (DAHP).
Step 2 of 7: 3-dehydroquinate synthase, gene aroB (BU538), UniProt P57604, EC 4.2.3.4
  7-phospho-2-dehydro-3-deoxy-D-arabino-heptonate = 3-dehydroquinate + phosphate [RHEA:21968]
  Cofactors: NAD(+), Co(2+), Zn(2+)
  Location: Cytoplasm
  Function: Catalyzes the conversion of 3-deoxy-D-arabino-heptulosonate 7-phosphate (DAHP) to dehydroquinate (DHQ).
  Evidence for the pathway: by sequence model
Step 3 of 7: 3-dehydroquinate dehydratase, gene aroQ (BU399), UniProt P57479, EC 4.2.1.10
  3-dehydroquinate = 3-dehydroshikimate + H2O [RHEA:21096]
  Function: Catalyzes a trans-dehydration via an enolate intermediate.
Step 4 of 7: Shikimate dehydrogenase (NADP(+)), gene aroE (BU493), UniProt Q44607, EC 1.1.1.25
  shikimate + NADP(+) = 3-dehydroshikimate + NADPH + H(+) [RHEA:17737]
  Function: Involved in the biosynthesis of the chorismate, which leads to the biosynthesis of aromatic amino acids. Catalyzes the reversible NADPH linked reduction of 3-dehydroshikimate (DHSA) to yield shikimate (SA).
  Evidence for the pathway: by sequence model
Step 5 of 7: Shikimate kinase, gene aroK (BU539), UniProt P57605, EC 2.7.1.71
  shikimate + ATP = 3-phosphoshikimate + ADP + H(+) [RHEA:13121]
  Cofactors: Mg(2+)
  Location: Cytoplasm
  Evidence for the pathway: by sequence model
Step 6 of 7: 3-phosphoshikimate 1-carboxyvinyltransferase, gene aroA (BU311), UniProt P57396, EC 2.5.1.19
  3-phosphoshikimate + phosphoenolpyruvate => 5-O-(1-carboxyvinyl)-3-phosphoshikimate + phosphate [RHEA:21256]
  Location: Cytoplasm
  Function: Catalyzes the transfer of the enolpyruvyl moiety of phosphoenolpyruvate (PEP) to the 5-hydroxyl of shikimate-3-phosphate (S3P) to produce enolpyruvyl shikimate-3-phosphate and inorganic phosphate.
  Evidence for the pathway: by sequence model
Step 7 of 7: Chorismate synthase, gene aroC (BU097), UniProt P57198, EC 4.2.3.5
  5-O-(1-carboxyvinyl)-3-phosphoshikimate = chorismate + phosphate [RHEA:21020]
  Cofactors: FMNH2
  Evidence for the pathway: by sequence model
